Regulated entity: F-actin capping protein complex, CAPZA2 variant
Type: complex
Organism: Homo sapiens
Identifier: SIGNOR-C700
Members: CAPZB, CAPZA2

Curated causal relations that act on it:
1. CAPZA2 (F-actin-capping protein subunit alpha-2) is a component of F-actin capping protein complex, CAPZA2 variant (complex).
  Evidence (PMID 37228182; Homo sapiens): CapZ is a heterodimer of related α and β subunits (Fig. 2A) (12). The heterodimer is described as having a mushroom-like shape, where the mushroom head binds the barbed end (Fig. 2B). The barbed and pointed ends of the actin filament (F-actin) are the sites of growth/shrinkage and the targets of capping proteins that block subunit exchange, including CapZ at the barbed end and tropomodulin at the pointed end. We describe cryo-EM structures of the free and capped ends of F-actin.
2. CAPZB (F-actin-capping protein subunit beta) is a component of F-actin capping protein complex, CAPZA2 variant (complex).
  Evidence (PMID 37228182; Homo sapiens): CapZ is a heterodimer of related α and β subunits (Fig. 2A) (12). The heterodimer is described as having a mushroom-like shape, where the mushroom head binds the barbed end (Fig. 2B). The barbed and pointed ends of the actin filament (F-actin) are the sites of growth/shrinkage and the targets of capping proteins that block subunit exchange, including CapZ at the barbed end and tropomodulin at the pointed end. We describe cryo-EM structures of the free and capped ends of F-actin.